Organism: Micrococcus luteus (strain ATCC 4698 / DSM 20030 / JCM 1464 / CCM 169 / CCUG 5858 / IAM 1056 / NBRC 3333 / NCIMB 9278 / NCTC 2665 / VKM Ac-2230) (Micrococcus lysodeikticus)

Member: Peroxynitrite isomerase, gene Mlut_17400, UniProt C5CC85, EC 5.99.-.-
  peroxynitrite => nitrate [RHEA:63116]
  Cofactors: heme b
  Evidence for the pathway: by sequence model

Pathway: Nitrogen metabolism in Micrococcus luteus (strain ATCC 4698 / DSM 20030 / JCM 1464 / CCM 169 / CCUG 5858 / IAM 1056 / NBRC 3333 / NCIMB 9278 / NCTC 2665 / VKM Ac-2230) (Micrococcus lysodeikticus).
